Heterosis in plant height
Gibberellins and heterosis of plant height in wheat (Triticum aestivum L.). Yi Zhang, et al. BMC Genet. 2007;8:40-40. PMC1929121, F2

A proposed model for GA biosynthesis and response pathway in regulation of heterosis in plant height. Differential expressions of genes in GA metabolism and response pathways are listed in the box, with the bar heights representing the expression levels of female (left bar), hybrid (middle bar) and male (right bar) parent.
